Signaling pathways activated by AEG-1 in HCC
Astrocyte Elevated Gene-1/Metadherin (AEG-1/MTDH): A Promising Molecular Marker and Therapeutic Target for Hepatocellular Carcinoma. Eva Davis, et al. Cancers (Basel). 2025 Apr;17(8). PMC12025727, F5

Signaling pathways activated by AEG-1 in HCC. AEG-1-induced activation of NF-κB contributes predominantly to inflammation. Activation of PI3K/AKT, Wnt/β-catenin, and MAPK pathways promote tumorigenesis by augmenting cell survival and proliferation, resistance to apoptosis, invasion, EMT, and metastasis. Figure created in BioRender (https://www.biorender.com/)

Candidate Homo sapiens genes, from OCR of the figure and alias matching: IL6, PTEN, STAT3, CTNNB1, EGFR, MYC, CTBP2, LEF1, APC
